Transport systems of one family in the Transporter Classification Database (Putative transport proteins).

Uncharacterized protein of 147 aas and 3 or 4 TMSs.
Example: UP of Accumulibacter phosphatis
Protein: C7RW17 - Uncharacterized protein - Accumulibacter phosphatis (strain UW-1) - 3 TMS

Uncharacterized protein of 172 aas and 4 TMSs.
Example: UP of Nitrospira defluvii
Protein: D8PGV6 - Uncharacterized protein - Nitrospira defluvii - 4 TMS

Uncharacterized protein of 174 aas and 5 TMSs.
Example: UP of Nitrospira defluvii
Protein: D5MJT2 - Uncharacterized protein - Candidatus Methylomirabilis oxyfera - 4 TMS

Uncharacterized protein of 163 ass and 4 TMSs
Example: UP of candidate division Zixibacteria bacterium
Protein: T0LFV2 - Uncharacterized protein - candidate division Zixibacteria bacterium RBG-1 - 4 TMS

Uncharacterized protein of 176 aas and 4 TMSs
Example: UP of Candidatus Wolfebacteria bacterium
Protein: AKM77901 - AKM77901.1 hypothetical protein UX70_C0001G0165 - Candidatus Wolfebacteria bacterium GW2011_GWB1_47_1 - 4 TMS

The entry described above is The Small Conserved Uncharacterized Protein with 4 TMS (UP4TM) Family (TC 9.B.222).